EC 3.1.3.73: adenosylcobalamin/alpha-ribazole phosphatase (BRENDA)
BRENDA pathways: degradation of aromatic, nitrogen containing compounds; vitamin B12 metabolism
KEGG pathways: Aminobenzoate degradation; Microbial metabolism in diverse environments; Porphyrin metabolism
MetaCyc pathways: 2-methyladeninyl adenosylcobamide biosynthesis from adenosylcobinamide-GDP; 4-methylphenyl adenosylcobamide biosynthesis from adenosylcobinamide-GDP; 5-hydroxybenzimidazolyl adenosylcobamide biosynthesis from adenosylcobinamide-GDP; 5-methoxy-6-methylbenzimidazolyl adenosylcobamide biosynthesis from adenosylcobinamide-GDP; 5-methoxybenzimidazolyl adenosylcobamide biosynthesis from adenosylcobinamide-GDP; 5-methylbenzimidazolyl adenosylcobamide biosynthesis from adenosylcobinamide-GDP; adeninyl adenosylcobamide biosynthesis from adenosylcobinamide-GDP; adenosylcobalamin biosynthesis from adenosylcobinamide-GDP I; adenosylcobalamin biosynthesis from adenosylcobinamide-GDP II; benzimidazolyl adenosylcobamide biosynthesis from adenosylcobinamide-GDP; phenyl adenosylcobamide biosynthesis from adenosylcobinamide-GDP; superpathway of adenosylcobalamin salvage from cobinamide I; superpathway of adenosylcobalamin salvage from cobinamide II

Protein:
- Methanosarcina mazei [Zayas 2006]
- gene cobC; Salmonella enterica [Warren 2002]
- strains JE212 and JE2197; Salmonella enterica subsp. enterica serovar Typhimurium [Maggio-Hall 1999]
- cobC (P39701) (cobC (P39701): derivatives of strain LT2); Salmonella enterica subsp. enterica serovar Typhimurium [O'Toole 1994]
- Rv2228c (P9WLH5); Mycobacterium tuberculosis [Watkins 2010]

Natural substrates and products:
- alpha-ribazole 5'-phosphate + H2O -> alpha-ribazole + phosphate; Salmonella enterica subsp. enterica serovar Typhimurium [O'Toole 1994]
- alpha-ribazole 5'-phosphate + H2O -> alpha-ribazole + phosphate (de novo synthesis of adenosylcobalamin under anaerobic conditions, nucleotide loop assembly pathway, last steps in adenosylcobalamin biosynthesis); Salmonella enterica subsp. enterica serovar Typhimurium [Maggio-Hall 1999]
- alpha-ribazole 5'-phosphate + H2O -> alpha-ribazole + phosphate (involved in the assembly of the nucleotide loop of cobalamin); Salmonella enterica subsp. enterica serovar Typhimurium [O'Toole 1994]
- alpha-ribazole-5'-phosphate + H2O -> alpha -ribazole + phosphate; Salmonella enterica [Warren 2002]

Substrates and products:
- adenosylcobalamin 5'-phosphate + H2O -> adenosylcobalamin + phosphate; Salmonella enterica subsp. enterica serovar Typhimurium [Maggio-Hall 1999]
- alpha-ribazole 5'-phosphate + H2O -> alpha-ribazole + phosphate; Salmonella enterica subsp. enterica serovar Typhimurium, Methanosarcina mazei, Mycobacterium tuberculosis, Mycobacterium tuberculosis H37Rv [Maggio-Hall 1999, Zayas 2006, Watkins 2010]
- N1-(5-phospho-alpha-D-ribosyl)-5,6-dimethylbenzimidazole + H2O -> N1-alpha-D-ribosyl-5,6-dimethylbenzimidazole + phosphate; Salmonella enterica subsp. enterica serovar Typhimurium [O'Toole 1994]
- p-nitrophenyl phosphate + H2O -> p-nitrophenol + phosphate; Mycobacterium tuberculosis, Mycobacterium tuberculosis H37Rv [Watkins 2010]

KM:
- 1.07 mM for alpha-ribazole 5'-phosphate; Mycobacterium tuberculosis [Watkins 2010]
- 13.6 mM for p-nitrophenol phosphate (maltose binding protein fusion protein); Mycobacterium tuberculosis [Watkins 2010]
- 5.5 mM for p-nitrophenol phosphate (full length protein); Mycobacterium tuberculosis [Watkins 2010]

Function:
- malfunction (the effect of the lack of CobC enzyme on AdoCbl synthesis is most evident when the demand for AdoCbl is high, e.g., during growth on ethanolamine as carbon and energy source. However, when the demand for AdoCbl is low (e.g., synthesis of methionine via the Cbl-dependent methionine synthase), there is no detectable effect on Cbl-dependent growth unless the strain also harbors a null allele of the cobT gene encoding the NaMN:DMB phosphoribosyltransferase enzyme. It is possible that under conditions where low levels of AdoCbl are sufficient to support growth, the activity of a non-specific phosphatase generates alpha-ribazole bypassing the need for CobC activity); Salmonella enterica [Warren 2002]

Molecular weight:
- 26000 Da (SDS-PAGE); Salmonella enterica subsp. enterica serovar Typhimurium [O'Toole 1994]

pH optimum:
- 4 (substrate p-nitrophenyl phosphate); Mycobacterium tuberculosis [Watkins 2010]

Crystal structure:
- N-terminal domain (RNase activity), sitting drop method; Mycobacterium tuberculosis [Watkins 2010]

Cloning:
- cobC gene mapped, cloned, sequenced and overexpressed; Salmonella enterica subsp. enterica serovar Typhimurium [O'Toole 1994]
- computer analysis of the cobC and cobD sequences predicts the regulatory regions of these genes to be embedded in the neighbor's coding sequence with only one base pair separating the cobD and cobC coding sequences, the cobC gene is divergently transcribed from the cobD gene; Salmonella enterica [Warren 2002]
- maltose binding protein fusion protein expressed in Escherichia coli; Mycobacterium tuberculosis [Watkins 2010]
- Mm2058 protein is expressed with a decahistidine tag at its N-terminus; Methanosarcina mazei [Zayas 2006]

Purification:
- amylose affinity chromatography, gel filtration; Mycobacterium tuberculosis [Watkins 2010]
- recombinant; Methanosarcina mazei [Zayas 2006]

Names used:
- alpha-ribazole phosphatase (bifunctional enzyme: RNase H activity); Mycobacterium tuberculosis [Watkins 2010]
- alpha-ribazole-5'-P phosphatase; Salmonella enterica subsp. enterica serovar Typhimurium [O'Toole 1994]
- alpha-ribazole-5'-phosphate phosphatase; Methanosarcina mazei [Zayas 2006]
- CobC; Salmonella enterica subsp. enterica serovar Typhimurium, Mycobacterium tuberculosis [Maggio-Hall 1999, O'Toole 1994, Watkins 2010]
- cobC product; Salmonella enterica subsp. enterica serovar Typhimurium [O'Toole 1994]
- Mm2058 protein; Methanosarcina mazei [Zayas 2006]

Organism:
- GΓΆ1; Methanosarcina mazei [Zayas 2006]

References:
[Warren 2002] Warren, M.J.; Raux, E.; Schubert, H.L.; Escalante-Semerena, J.C. The biosynthesis of adenosylcobalamin (vitamin B12) (2002), Nat. Prod. Rep., 19, 390-412.
[Maggio-Hall 1999] Maggio-Hall, L.A.; Escalante-Semerena, J.C. In vitro synthesis of the nucleotide loop of cobalamin by Salmonella typhimurium enzymes (1999), Proc. Natl. Acad. Sci. USA, 96, 11798-11803.
[O'Toole 1994] O'Toole, G.A.; Trzebiatowski, J.R.; Escalante-Semerena, J.C. The cobC gene of Salmonella typhimurium codes for a novel phosphatase involved in the assembly of the nucleotide loop of cobalamin (1994), J. Biol. Chem., 269, 26503-26511.
[Zayas 2006] Zayas, C.L.; Woodson, J.D.; Escalante-Semerena, J.C. The cobZ gene of encodes the nonorthologous replacement of the alpha-ribazole-5'-phosphate phosphatase (CobC) enzyme of Salmonella enterica (2006), J. Bacteriol., 188, 2740-2743.
[Watkins 2010] Watkins, H.A.; Baker, E.N. Structural and functional characterisation of an RNase HI domain from the bifunctional protein Rv2228c from Mycobacterium tuberculosis (2010), J. Bacteriol., 192, 2878-2886.